# hsa-miR-7160-5p

Organism: Mus musculus
Source: miRTarBase
Content: experimentally tested microRNA to target interactions; genes are those of the organism named

Weak evidence from HITS-CLIP聽, PMID 24038734 (1):
- Cd99 (CD99 antigen)
